Pathway figure: Major pathway of sphingolipid synthesis in Saccharomyces cerevisiae
Paper: Regulation of sphingolipid synthesis by the G1/S transcription factor Swi4. Gabriel S. Matos, et al. Biochim Biophys Acta Mol Cell Biol Lipids. ;1866(9):158983-158983. PMC8512607, F1

Caption: Scheme shows the enzymes of sphingolipid synthesis in S. cerevisiae (Dickson et al, 1998) []. The first step is catalyzed by serine-palmitoyl transferase complex (SPT), which catalyzes the condensation of a L-serine and palmitoyl-CoA to 3-ketodihydrosphingosine, CoA and CO2 (Pinto et al, 1992) []. This reaction takes place in the endoplasmic reticulum [] and its activity is inhibited by myriocin []. 3-ketodihydrosphingosine is the precursor of the long chain bases (LCBs) dihydrosphingosine (DHS) and phytosphingosine (PHS). These are N-acylated to form either dihydro- or phytoceramide. The novo pathway is catalyzed by the ceramide synthases Lag1p, Lac1p and Lip1p []. Sphingoid bases can also be formed by degradation of ceramides by activation of Ydc1p and Ypc1p ceramidases []. These first group of reactions are conserved during evolution among the eukaryotic kingdom [,] but the formation of dihydroceramide and phytoceramide is different, as hydroxylation of DHS to form PHS and phytoceramide catalyzed by Sur2p is unique to yeast []. In S. cerevisiae, unlike mammalian cells, inositol phosphate and mannose are incorporated to form complex ceramides, inositol phosphoceramides (IPC), mannosylinositolphosphoceramide (MIPC) and mannosyldiinositolphosphoceramide (M(IP)2C). We highlighted in blue boxes the enzymes which were found to be transcriptionally regulated in swi4Δ cells (see ) which are Lcb2p (subunit of SPT complex), Tsc10p (3-ketosphinganine reductase), Sur2p (sphinganine C4-hydroxylase), Lac1p (ceramide synthase component), , Ydc1p (alkaline dihydroceramidase), Aur1p (phosphatidylinositol: ceramide phosphoinositol transferase), Scs7p (sphingolipid α-hydroxylase and desaturase), Sur1p (mannosylinositol phosphorylceramide synthase subunit), Csh1p (mannosylinositol phosphorylceramide synthase subunit) and Ipt1p (inositol phosphotransferase).
